A compound

Properties
* Formula: C8H16O4
* Exact mass: 176.1049
* Mol weight: 176.21

This compound is L-Cladinose.
KEGG compound C11917

Cross-references
* PubChem: 14078
* ChEBI: 29612
* J-GLOBAL: J2.089.670A
